Reaction: Fumarate + Reduced FMN <-> Riboflavin-5-phosphate + Succinate (SABIO-RK)
MetaNetX Reaction: MNXR129857

Enterococcus faecalis: fumarate reductase (NADH) (EC 1.3.1.6).
  Reduced FMN + Fumarate => Riboflavin-5-phosphate + Succinate; rate law Michaelis-Menten; recombinant; pH 7.4; concentration(Reduced FMN) 0 to 0.0005 M, concentration(unknown compound) 0.033 to 0.08 mg/ml, concentration(Fumarate) 0.00667 M, Km(Reduced FMN) 0.00018 to 0.00021 M